Protein: GCM1 (GCM transcription factor 1)
Species: Homo sapiens
Database: PhosphoSitePlus regulatory sites
Protein type: DNA-binding; Transcription factor
UniProt: Q9NP62

Modified sites with a known effect (9):
- S47 phosphorylation: YAKHIYSsEDKNAQR | domain GCM | function: sumoylation; molecular association, regulation | process: transcription, induced | protein binding: SENP1 (induced) | note: induces GCM1 desumoylation, Epac regulates placental cell fusion via GCM1 | PMID 21791615
- K156 sumoylation: KGEHDHPkPETKLEA | domain GCM | function: molecular association, regulation | process: transcription, inhibited | other binding: DNA (disrupted) | PMID 17646165
- S269 phosphorylation: LYEKRKLsSSRTYSS | function: protein stabilization; molecular association, regulation; acetylation | process: transcription, induced | protein binding: DUSP23 (induced) | PMID 20855292; 26503785
- S275 phosphorylation: LSSSRTYsSGDLLPP | function: protein stabilization; molecular association, regulation; acetylation | process: transcription, induced | protein binding: DUSP23 (induced) | PMID 20855292; 26503785
- S322 phosphorylation: NYPFPLTsWPCSFSP | function: protein degradation; acetylation; molecular association, regulation; ubiquitination | process: transcription, inhibited | protein binding: FBXW2 (induced) | note: inhibits acetylation | PMID 19416964; 20855292
- S326 phosphorylation: PLTSWPCsFSPSQNS | function: protein degradation; molecular association, regulation; ubiquitination | protein binding: FBXW2 (induced) | PMID 19416964
- K367 acetylation: AGNLYEEkVHVDFNS | function: protein stabilization; ubiquitination | process: transcription, induced | note: inhibits ubiquitination | PMID 16166624
- K406 acetylation: QQYSLPSkSSKWDFE | function: protein stabilization; ubiquitination | process: transcription, induced | note: inhibits ubiquitination | PMID 16166624
- K409 acetylation: SLPSKSSkWDFEEEM | function: protein stabilization; ubiquitination | process: transcription, induced | note: inhibits ubiquitination | PMID 16166624
